Cyclopropylamine
KEGG compound C14150

Properties:
Formula: C3H7N
Exact mass: 57.0578
Mol weight: 57.09

Reactions:
N-Cyclopropylammelide + H2O <=> Cyanuric acid + Cyclopropylamine (R06972, EC 3.5.4.-)

Cross-references:
CAS: 765-30-0
PubChem: 7846962
ChEBI: 34660
PDB-CCD: UZ1[PDBj]
NIKKAJI: J79.937H
